MNXR172376: reaction in the MetaNetX namespace

Reaction: Somatostatin-14-receptor complex = Somatostatin-14 + Receptor
Not balanced or not checked.

The same reaction in each source database:
- SABIO-RK 14519: Receptor + Somatostatin-14 = Somatostatin-14-receptor complex
